Complex: Sulfate adenylyltransferase complex
Organism: Escherichia coli K-12
Complex Portal accession: CPX-4471
Also called: cysND complex

An sulfate adenylyltransferase complex that activates sulfate through adenylation to form adenosine 5-phosphosulfate (APS, CHEBI:58243). Catalyzes and couples the Gibbs potentials of GTP hydrolysis to the synthesis of APS. This is the first step in the sulfate assimilation pathway required for the biosynthesis of sulfur-containing amino acids and cofactors, and sulfated metabolites.

Gene Ontology: sulfate adenylyltransferase complex (ATP) (GO:0009336); sulfate assimilation (GO:0000103); sulfate adenylyltransferase (ATP) activity (GO:0004781); ATP binding (GO:0005524)

Components:
1. cysD (Sulfate adenylyltransferase subunit 2, UniProt P21156)
2. cysN (Sulfate adenylyltransferase subunit 1, UniProt P23845)

EC: 2.7.7.4
Evidence: physical interaction evidence used in manual assertion (ECO:0000353); intact:EBI-25608728
References: PMID 2828368